Relations of Homo sapiens SMS in Comparative Toxicogenomics Database, through Pathway Commons
Gene-to-gene relations here were derived automatically, often by joining two papers through a shared chemical. They need not mean that one gene acts on the other.

SMS has its expression controlled by INS [PMID 28628672]; TP53 [PMID 15016801].
SMS is affected by 17beta-hydroxy-17-methylestra-4,9,11-trien-3-one [PMID 17152098]; 17beta-hydroxy-5alpha-androstan-3-one [PMID 18007998, 29581250]; 2,4,6-tribromophenol [PMID 31675489]; 2,4-dibromophenyl 2,4,6-tribromophenyl ether [PMID 31675489]; 3-isobutyl-1-methyl-7H-xanthine [PMID 28628672]; 5-fluorouracil [PMID 15152939]; 6alpha-methylprednisolone [PMID 19192274]; Aflatoxin B2 alpha [PMID 30157460]; Arsenic Trioxide [PMID 22521957]; Bisphenol B [PMID 34186270]; CGP 52608 [PMID 28238834]; Lactic Acid [PMID 30851411]; N(alpha)-methyl-L-tryptophan [PMID 31054353]; T-2 toxin [PMID 31863870]; aristolochic acid A [PMID 33212167]; atrazine [PMID 22378314]; azathioprine [PMID 19192274]; benzo[a]pyrene [PMID 27901495, 30157460]; bis(2-ethylhexyl) phthalate [PMID 19850644, 31163220]; bisphenol A [PMID 15223131, 18007998, 28628672, 33670352, 34186270, 34947998 and 1 more]; cadmium dichloride [PMID 24527689]; chloropicrin [PMID 26352163, 28476498]; dexamethasone [PMID 28628672]; diethylstilbestrol [PMID 36621641]; indometacin [PMID 28628672].
SMS is affected by ivermectin [PMID 32959892]; methotrexate [PMID 19192274]; methyl methanesulfonate [PMID 23649840]; piroxicam [PMID 19192274]; prednisolone [PMID 19192274]; sodium arsenite [PMID 28589171]; sodium aurothiomalate [PMID 19192274]; sunitinib [PMID 31533062]; tetrahydropalmatine [PMID 20109541]; valproic acid [PMID 26272509].
SMS is in a complex with RORA.